AK4: innate immunity interactions
Curated in InnateDB. Organism: Homo sapiens.

APP interacts with AK4 (physical association). protein array, PMID 21832049